HrcA regulon
Mycobacterium smegmatis str. MC2 155, RegPrecise 3

Biological process: Heat shock response
Effector: Heat shock
Regulator family: HrcA
Regulator locus tag: MSMEG_4505
Regulog: HrcA - Mycobacteriaceae
Regulator type: Transcription factor
Regulation mode: repressor
Size: 5 genes in 4 operons
Method: comparative genomics reconstruction; positions are relative to the first gene's start codon

Regulated operons:
Operon hsp18
  Site: CTAGCACTCTCACATCTCGAGTGCTAA at -97 (score 6.9)
  hsp18 (MSMEG_5611): Small heat shock protein 18
Operon groS-groL
  Site: CTAGCACTCTCATGTATAGAGTGCTAG at -159 (score 6.9)
  groS (MSMEG_1582): Heat shock protein 60 family co-chaperone GroES
  groL (MSMEG_1583): Heat shock protein 60 family chaperone GroEL
Operon COG2331
  Site: CTAGCACTTGAGGCGGTAGAGTGCTAA at -55 (score 6.7)
  COG2331 (MSMEG_5479): Conserved hypothetical protein
Operon groL2
  Sites: CTTGCACTCACCATGCCCGAGTGCTAA at -176 (score 6.5); TTGGCACTCTCGATTCGTGAGTGCTAG at -141 (score 6.7)
  groL2 (MSMEG_0880): Heat shock protein 60 family chaperone GroEL
